EC 3.1.3.74: pyridoxal phosphatase (BRENDA) (part 1 of 2)
BRENDA pathways: degradation of aromatic, nitrogen containing compounds
KEGG pathways: Aminobenzoate degradation; Microbial metabolism in diverse environments; Vitamin B6 metabolism
MetaCyc pathways: ginkgotoxin biosynthesis; pyridoxal 5'-phosphate salvage II (plants)

Protein:
- Homo sapiens, Escherichia coli, Paenibacillus thiaminolyticus, Sinorhizobium meliloti, Bos taurus, Brachylagus idahoensis, Canis lupus familiaris, Felis catus, Gallus gallus, Mus musculus, Rattus norvegicus, Sus scrofa, Meriones unguiculatus, Rattus norvegicus Sprague-Dawley [Gao 1994a, Fonda 1995, Turner 1961, Smith 1981, Fonda 1992, Gao 1994b, Gao 1994c, Saraswathi 1963, Tirrell 2006, Tazoe 2005, Kim 2005, Hwang 2007, Kim 2010]
- Sprague-Dawley rat; Rattus norvegicus [Kim 2008, Kim 2009]
- control and B-6-deficient rats; Rattus norvegicus [Meisler 1980]
- pdxP (A7BK78) (IFO 14782); Sinorhizobium meliloti [Nagahashi 2008]
- Pdxp (P60487); Mus musculus [Jang 2003, Knobloch 2015]
- PDXP (Q96GD0); Homo sapiens [Jang 2003, Boe 2004, Afjehi-Sadat 2007, Lee 2008, Li 2019, Kim 2016]
- Pgp (Q8CHP8) (strains C57BL and 129S2); Mus musculus [Afjehi-Sadat 2007]

Reaction and mechanism:
- pyridoxal 5'-phosphate + H2O = pyridoxal + phosphate (kinetic mechanism); Homo sapiens [Fonda 1995]
- pyridoxal 5'-phosphate + H2O = pyridoxal + phosphate (mechanism); Homo sapiens [Gao 1994a]
- pyridoxal 5'-phosphate + H2O = pyridoxal + phosphate (requires Mg2+, this enzyme is specific for phosphorylated vitamin B6 compounds: it acts not only on pyridoxal phosphate (PLP), but also on pyridoxine phosphate (PNP), pyridoxamine phosphate (PMP), 4-pyridoxic acid phosphate and 4-deoxypyridoxine phosphate, this reaction can also be carried out by EC 3.1.3.1 (alkaline phosphatase) and EC 3.1.3.2 (acid phosphatase), but these enzymes have very broad substrate specificities); Escherichia coli [Turner 1961]

Natural substrates and products:
- directly dephosphorylates actin-depolymerizing factor (ADF)/cofilin; Rattus norvegicus [Kim 2009]
- probably plays an important role in the regulation of vitamin B6 metabolism; Homo sapiens [Fonda 1995]
- vitamin B6 metabolism; Homo sapiens [Fonda 1992]
- vitamin B6 metabolism, catabolism of pyridoxal 5-phosphate; Homo sapiens [Jang 2003]
- pyridoxal 5'-phosphate + H2O -> pyridoxal + phosphate; Rattus norvegicus [Kim 2009]
- pyridoxal 5'-phosphate + H2O -> pyridoxal + phosphate (directly dephosphorylates actin-depolymerizing factor (ADF)/cofilin, PLPP/CIN-mediated actin dynamics may play an important role in the changes of morphological properties and excitability of the epileptic hippocampus); Rattus norvegicus [Kim 2008]
- pyridoxal 5'-phosphate + H2O -> pyridoxal + phosphate (enzyme probably plays an important role in the hydrolysis of pyridoxal 5-phosphate to pyridoxal in erythrocytes, may be important in the regulation of pyridoxal 5-phosphate concentration); Homo sapiens [Gao 1994a]
- pyridoxal 5'phosphate + H2O -> pyridoxal + phosphate; Homo sapiens [Lee 2008]
- pyridoxal-5'-phosphate + H2O -> pyridoxal + phosphate; Homo sapiens, Gallus gallus, Mus musculus, Rattus norvegicus, Sus scrofa, Bos taurus, Canis lupus familiaris, Felis catus, Brachylagus idahoensis, Rattus norvegicus Sprague-Dawley [Boe 2004, Kim 2005, Kim 2010]

Substrates and products:
- PNP phosphatase does not act on pyridoxamine 5'-phosphate; Sinorhizobium meliloti [Nagahashi 2008]
- enzyme has phosphotransferase activity and transfers 20-25% of the phosphoryl group from either substrate to ethanol; Homo sapiens [Gao 1994a]
- hydrolyzes ten organic phosphates, but has maximum activity against pyridoxal phosphate; Homo sapiens [Saraswathi 1963]
- pyridoxamine 5-phosphate, casein, serine phosphate, threonine phosphate, tyrosine phosphate, histidine phosphate, arginine phosphate, glycolate 2-phosphate, trehalose 6-phosphate, phosphoethanolamine and phosphocholine are not substrates; Paenibacillus thiaminolyticus [Tirrell 2006]
- specifically dephosphorylates vitamin B6-phosphates, not: phenylphosphate, nucleotide phosphates, such as ATP, ADP, AMP, cAMP, FMN, phosphoamino acids, such as phosphoserine, phosphothreonine, phosphotyrosine, phosphoglycolate; Homo sapiens [Fonda 1992]
- specificity and active site properties, enzyme also catalyzes the dephosphorylation of 4-secondary amine derivatives of vitamin B6 phosphate, enzyme has the greatest catalytic efficiency with substrates that contain a negatively charged group on the 4-position of the pyridine ring, one or two positively charged groups at the active site of enzyme interacts with the substrates phosphate ester and 4-substituent, Arg and His residues are at or near the active site and may play roles in substrate binding and/or catalysis, very low activity with p-nitrophenylphosphate; Homo sapiens [Gao 1994b]
- very low activity with with p-nitrophenyl phosphate; Homo sapiens [Jang 2003]
- 4-deoxypyridoxine 5'-phosphate + H2O -> 4-deoxypyridoxine + phosphate; Homo sapiens [Fonda 1992]
- 4-pyridoxic acid 5'-phosphate + H2O -> 4-pyridoxic acid + phosphate (highest catalytic efficiency with 4-pyridoxic acid 5-phosphate and pyridoxal 5-phosphate); Homo sapiens [Gao 1994b]
- 4-pyridoxic acid 5'-phosphate + H2O -> 4-pyridoxic acid + phosphate (the catalytic efficiency decreases in the following order: pyridoxal 5-phosphate, 4-pyridoxic acid 5-phosphate, pyridoxine 5-phosphate and pyridoxamine 5-phosphate); Homo sapiens [Fonda 1992]
- N-(5'-phospho-4'-pyridoxyl)benzylamine + H2O -> 4'-pyridoxylbenzylamine + phosphate; Homo sapiens [Gao 1994b]
- N-(5'-phospho-4'-pyridoxyl)ethanolamine + H2O -> 4'-pyridoxylethanolamine + phosphate; Homo sapiens [Gao 1994b]
- N-(5'-phospho-4'-pyridoxyl)glycine + H2O -> 4'-pyridoxylglycine + phosphate; Homo sapiens [Gao 1994b]
- N-(5'-phospho-4'-pyridoxyl)phenylalanine + H2O -> 4'-pyridoxylphenylalanine + phosphate (much higher catalytic efficiency than with pyridoxine 5-phosphate); Homo sapiens [Gao 1994b]
- p-nitrophenyl phosphate + H2O -> p-nitrophenol + phosphate; Paenibacillus thiaminolyticus [Tirrell 2006]
- p-nitrophenyl phosphate + H2O -> p-nitrophenol + phosphate (slow hydrolysis); Homo sapiens [Fonda 1992]
- p-nitrophenyl-phosphate + H2O -> p-nitrophenol + phosphate; Paenibacillus thiaminolyticus [Tirrell 2006]
- pyridoxal 5'-phosphate + H2O -> pyridoxal + phosphate; Escherichia coli, Homo sapiens, Mus musculus, Rattus norvegicus, Meriones unguiculatus [Turner 1961, Smith 1981, Jang 2003, Meisler 1980, Hwang 2007, Afjehi-Sadat 2007, Kim 2008, Knobloch 2015]
- pyridoxal 5'-phosphate + H2O -> pyridoxal + phosphate (best substrate); Homo sapiens [Saraswathi 1963]
- pyridoxal 5'-phosphate + H2O -> pyridoxal + phosphate (best substrate, a cysteinyl residue at or near the active site is essential for activity, there may be only one free Cys per subunit); Homo sapiens [Gao 1994c]
- pyridoxal 5'-phosphate + H2O -> pyridoxal + phosphate (highest catalytic efficiency with pyridoxal 5-phosphate and 4-pyridoxic acid 5-phosphate); Homo sapiens [Gao 1994b]
- pyridoxal 5'-phosphate + H2O -> pyridoxal + phosphate (highest specificity constant followed by pyridoxine 5-phosphate); Homo sapiens [Jang 2003]
- pyridoxal 5'-phosphate + H2O -> pyridoxal + phosphate (kinetic mechanism, random binding of pyridoxal phosphate and Mg2+, formation of a dead-end complex of phosphate with the enzyme-Mg complex); Homo sapiens [Fonda 1995]
- pyridoxal 5'-phosphate + H2O -> pyridoxal + phosphate (mechanism, a covalent phosphoenzyme intermediate is formed during catalysis, may be an acylphosphate intermediate); Homo sapiens [Gao 1994a]
- pyridoxal 5'-phosphate + H2O -> pyridoxal + phosphate (phosphatase activity of YZGD is highly specific on pyridoxal 5-phosphate); Paenibacillus thiaminolyticus [Tirrell 2006]
- pyridoxal 5'-phosphate + H2O -> pyridoxal + phosphate (the catalytic efficiency decreases in the following order: pyridoxal 5-phosphate, 4-pyridoxic acid 5-phosphate, pyridoxine 5-phosphate and pyridoxamine 5-phosphate); Homo sapiens [Fonda 1992]
- pyridoxal-5'-phosphate + H2O -> pyridoxal + phosphate; Paenibacillus thiaminolyticus, Sinorhizobium meliloti [Tirrell 2006, Tazoe 2005]
- pyridoxamine 5'-phosphate + H2O -> pyridoxamine + phosphate; Homo sapiens [Jang 2003]
- pyridoxamine 5'-phosphate + H2O -> pyridoxamine + phosphate (low hydrolysis rate); Homo sapiens [Gao 1994b]
- pyridoxamine 5'-phosphate + H2O -> pyridoxamine + phosphate (the catalytic efficiency decreases in the following order: pyridoxal 5-phosphate, 4-pyridoxic acid 5-phosphate, pyridoxine 5-phosphate and pyridoxamine 5-phosphate); Homo sapiens [Fonda 1992]
- pyridoxine 5'-phosphate + H2O -> pyridoxine + phosphate; Homo sapiens, Mus musculus, Sinorhizobium meliloti [Gao 1994a, Fonda 1995, Gao 1994b, Gao 1994c, Jang 2003, Nagahashi 2008]
- pyridoxine 5'-phosphate + H2O -> pyridoxine + phosphate (second highest specificity constant after pyridoxal 5-phosphate); Homo sapiens [Jang 2003]
- pyridoxine 5'-phosphate + H2O -> pyridoxine + phosphate (the catalytic efficiency decreases in the following order: pyridoxal 5-phosphate, 4-pyridoxic acid 5-phosphate, pyridoxine 5-phosphate and pyridoxamine 5-phosphate); Homo sapiens [Fonda 1992]
- pyridoxine phosphate + H2O -> pyridoxine + phosphate; Rattus norvegicus [Meisler 1980]
- pyridoxine-5'-phosphate + H2O -> pyridoxine + phosphate; Sinorhizobium meliloti [Tazoe 2005]

Metals and ions:
- Ca2+ and Cu2+ do not support activity; Paenibacillus thiaminolyticus [Tirrell 2006]
- essential requirement for divalent cations; Homo sapiens [Fonda 1995]
- not activated by 100 mM NaCl, KCl, NaBr, NaI, NaNO3 or sodium acetate; Homo sapiens [Fonda 1992]
- CaCl2 (enzyme has 17% as much activity with 1 mM CaCl2 than with MgCl2); Homo sapiens [Fonda 1992]
- Co2+ (highest activity at 5 mM, either Mg2+ or Co2+ required); Paenibacillus thiaminolyticus [Tirrell 2006]
- Co2+ (most effective to stimulate activity); Paenibacillus thiaminolyticus [Tirrell 2006]
- Co2+ (similar activation as by Mg2+ and Ni2+, kinetics); Homo sapiens [Fonda 1995]
- Cu2+ (enzyme has 4% as much activity with 1 mM Cu2+ than with MgCl2); Homo sapiens [Fonda 1992]
- Fe2+; Paenibacillus thiaminolyticus [Tirrell 2006]
- Mg2+; Paenibacillus thiaminolyticus [Tirrell 2006]
- Mg2+ (MgCl2, required for activity, best activator); Homo sapiens [Fonda 1992]
- Mg2+ (either Mg2+ or Mn2+ required, highest activity at 2 mM); Sinorhizobium meliloti [Tazoe 2005]
- Mg2+ (highest activity at 15 mM, either Mg2+ or Co2+ required); Paenibacillus thiaminolyticus [Tirrell 2006]
- Mg2+ (required for maximum activity); Homo sapiens [Saraswathi 1963]
- Mg2+ (requirement); Homo sapiens [Gao 1994a, Gao 1994b, Gao 1994c]
- Mg2+ (requirement for a divalent cation, Mg2+ is most effective in catalyzing the dephosphorylation of pyridoxal 5-phosphate); Homo sapiens [Jang 2003]
- Mg2+ (similar activation as by Co2+ and Ni2+, kinetics, probably the physiological activator); Homo sapiens [Fonda 1995]
- Mn2+ (can partially substitute for Co2+); Paenibacillus thiaminolyticus [Tirrell 2006]
- Mn2+ (either Mg2+ or Mn2+ required, highest activity at 2 mM); Sinorhizobium meliloti [Tazoe 2005]
- Mn2+ (enzyme has 2% as much activity with 1 mM Mn2+ than with MgCl2); Homo sapiens [Fonda 1992]
- Mn2+ (less activatory than Mg2+, Co2+ or Ni2+, inhibits above 0.05 mM, kinetics); Homo sapiens [Fonda 1995]
- Ni2+; Paenibacillus thiaminolyticus [Tirrell 2006]
- Ni2+ (similar activation as by Mg2+ and Co2+, kinetics); Homo sapiens [Fonda 1995]
- Zn2+ (activates somewhat at low concentrations, inhibits at higher concentrations); Homo sapiens [Fonda 1995]
- Zn2+ (can partially substitute for Co2+); Paenibacillus thiaminolyticus [Tirrell 2006]

Activators (+):
- the presence of glucose in the growth medium increases the amount of pyridoxal phosphate phosphatase compared with pyridoxamine oxidase activity; Escherichia coli [Turner 1961]

Inhibitors (-):
- not inhibited by iodoacetamide or cystamine; Homo sapiens [Gao 1994c]
- not inhibited by nucleotide phosphates, phosphoamino acids, levamisole, L-phenylalanine, L(+)-tartrate, 5 mM ATP, 5 mM phosphoglycolate, 0.5 mM alpha- or beta-glycerophosphate, 0.5 mM 3-phosphoglycerate, 0.5 mM 2,3-bisphosphoglycerate, 5 mM pyridoxine, 5 mM pyridoxamine, 5 mM 4-pyridoxic acid, 5 mM 4-pyridine-carboxaldehyde, 5 mM isonicotinate, 5 mM 3-hydroxypyridine, 5 mM salicylaldehyde, 5 mM benzaldehyde; Homo sapiens [Fonda 1992]
- 2,2'-dithiodipyridine (0.005 mM, 50% inhibition); Homo sapiens [Gao 1994c]
- 2-ethyl-5-phenylisoxazolium-3'-sulfonate (0.25 mM, 5 min at 22°C, 60% loss of activity, inactivates in a concentration- and time-dependent manner, which follows pseudo-first-order kinetics, pyridoxal 5-phosphate, pyridoxine 5-phosphate or phosphate protects); Homo sapiens [Gao 1994a]
- 2-ethyl-5-phenylisoxazolium-3'-sulfonate (inhibition is potentiated by MgCl2); Homo sapiens [Fonda 1995]
- 4,4'-dithiodipyridine (0.005 mM, 50% inhibition); Homo sapiens [Gao 1994c]
- 4-pyridoxic acid 5'-phosphate (very effective inhibitor, 0.02 mM, 50% inhibition of pyridoxine 5-phosphate hydrolysis); Homo sapiens [Fonda 1992]
- 5,5'-dithiobis(2-nitrobenzoate); Homo sapiens [Gao 1994b]
- 5,5'-dithiobis(2-nitrobenzoate) (inhibition is potentiated by MgCl2); Homo sapiens [Fonda 1995]
- 5,5'-dithiobis(2-nitrobenzoic acid) (50 nM, 50% inhibition, incorporation of 1 mol per mol of subunit leads to complete inactivation, phosphate or dithiothreitol protects); Homo sapiens [Gao 1994c]
- [(E)-2-(4-formyl-5-hydroxy-6-methylpyridin-3-yl)ethenyl]phosphonic acid (compound increases the Km up to 6fold at 2 mM. The catalytic efficiency is reduced to 10% in the presence of 2 mM of the compound); Mus musculus [Knobloch 2015]
- [2-(4-formyl-5-hydroxy-6-methylpyridin-3-yl)ethyl]phosphonic acid (compound increases the Km up to 6fold at 2 mM. The catalytic efficiency is reduced to 10% in the presence of 2 mM of the compound); Mus musculus [Knobloch 2015]
- [2-[5-hydroxy-4-(hydroxymethyl)-6-methylpyridin-3-yl]ethyl]phosphonic acid; Mus musculus [Knobloch 2015]
- Ca2+ (competitive inhibition versus Mg2+, noncompetitive versus substrate); Homo sapiens [Fonda 1995]
- Cd2+; Homo sapiens [Fonda 1995]
- CN-; Homo sapiens [Saraswathi 1963]
- Cu2+; Homo sapiens [Fonda 1995]
- cysteine; Homo sapiens [Saraswathi 1963]
- diethyldicarbonate (inactivates by reacting with a group with a pKalpha of 6.7, kinetics, pyridoxine 5-phosphate protects, 100 mM neutral hydroxylamine partially reactivates); Homo sapiens [Gao 1994b]
- diethyldicarbonate (inhibition is not potentiated by MgCl2); Homo sapiens [Fonda 1995]
- disulfide reagent (reactivation by excess dithiothreitol, inactivation is due to formation of a mixed disulfide between the reagent and a free cysteinyl residue at or near the active site of enzyme); Homo sapiens [Gao 1994c]
- EDTA (0.2 mM, complete inhibition in the absence of Mg2+, 50% inhibition in the presence of 1 mM Mg2+); Homo sapiens [Fonda 1992]
- F-; Homo sapiens [Saraswathi 1963]
- Fe2+; Homo sapiens [Fonda 1995]
- fluoride (2 mM, 50% inhibition); Homo sapiens [Fonda 1992]
- iodacetate (52% inhibition at 5 mM); Sinorhizobium meliloti [Tazoe 2005]
- iodoacetamide (weak); Homo sapiens [Fonda 1995]
- iodoacetate (0.075 mM, 50% inhibition, incorporation of 0.6 mol per mol of subunit leads to complete inactivation, phosphate protects, inhibition kinetics); Homo sapiens [Gao 1994c]
- iodoacetate (enzyme is very sensitive to); Homo sapiens [Fonda 1992]
- iodoacetate (inhibition is potentiated by MgCl2); Homo sapiens [Fonda 1995]
- KH2PO4 (56% inhibition at 5 mM); Sinorhizobium meliloti [Tazoe 2005]
- levamisole (26% inhibition at 5 mM); Sinorhizobium meliloti [Tazoe 2005]
- Mn2+ (Mn2+ lowers activity of the Co2+-supported phosphatase activity, but does not eliminate it); Paenibacillus thiaminolyticus [Tirrell 2006]
- Mn2+ (inhibits above 0.05 mM, activates below 0.05 mM); Homo sapiens [Fonda 1995]
- molybdate (competitive inhibition versus substrate, noncompetitive versus Mg2+); Homo sapiens [Fonda 1995]
- molybdate (very effective inhibitor, 0.0029 mM, 50% inhibition); Homo sapiens [Fonda 1992]
- N-(5'-phospho-4'-pyridoxyl)ethanolamine (0.05 mM, 12% inhibition); Homo sapiens [Gao 1994b]
- N-(5'-phospho-4'-pyridoxyl)glycine (0.05 mM, 32% inhibition); Homo sapiens [Gao 1994b]
- N-(5'-phospho-4'-pyridoxyl)phenylalanine (0.05 mM, 51% inhibition); Homo sapiens [Gao 1994b]
- N-ethylmaleimide (0.1 mM, 50% inhibition, incorporation of 0.6 mol per mol of subunit leads to complete inactivation, inhibition kinetics, phosphate protects); Homo sapiens [Gao 1994c]
- N-ethylmaleimide (46% inhibition at 5 mM); Sinorhizobium meliloti [Tazoe 2005]
- N-ethylmaleimide (enzyme is very sensitive to); Homo sapiens [Fonda 1992]
- N-ethylmaleimide (inactivated by low concentrations, low concentrations of a substrate, pyridoxine phosphate, or phosphate protect from inactivation, inhibition is not potentiated by MgCl2); Homo sapiens [Fonda 1995]
- NaF (24% inhibition at 5 mM); Sinorhizobium meliloti [Tazoe 2005]
- p-chloromercuribenzoate (250 nM, 50% inhibition); Homo sapiens [Gao 1994c]
- p-chloromercuribenzoate (enzyme is very sensitive to); Homo sapiens [Fonda 1992]
- p-nitrophenyl phosphate (poor, 4 mM, 50% inhibition of pyridoxine 5-phosphate hydrolysis); Homo sapiens [Fonda 1992]
- Pb2+; Homo sapiens [Fonda 1995]
- Phenyl phosphate (very poor inhibitor of pyridoxine 5-phosphate hydrolysis); Homo sapiens [Fonda 1992]
- Phenylglyoxal (inhibition is not potentiated by MgCl2); Homo sapiens [Fonda 1995]
- Phenylglyoxal (the incorporation of 1 mol per subunit inactivates, pyridoxal 5-phosphate protects, kinetics); Homo sapiens [Gao 1994b]
- phosphate (competitive inhibition versus substrate, noncompetitive versus Mg2+); Homo sapiens [Fonda 1995]
- phosphate (competitive inhibitor); Homo sapiens [Gao 1994a, Gao 1994c]
- phosphate (competitive inhibitor with respect to pyridoxine 5-phosphate, product inhibition); Homo sapiens [Fonda 1992]
- pyridoxal (weak, 11 mM, 50% inhibition of hydrolysis of pyridoxal 5-phosphate or pyridoxine 5-phosphate); Homo sapiens [Fonda 1992]
- pyridoxal 5'-phosphate (very effective inhibitor, 0.03 mM, 50% inhibition of pyridoxine 5-phosphate hydrolysis); Homo sapiens [Fonda 1992]
- pyridoxamine 5'-phosphate (0.5 mM, 50% inhibition of pyridoxine 5-phosphate hydrolysis, less effective than pyridoxal 5-phosphate or 4-pyridoxic acid 5-phosphate); Homo sapiens [Fonda 1992]
- pyridoxine 5'-phosphate (0.05 mM, 45% inhibition); Homo sapiens [Gao 1994b]
- Sodium molybdate (79% inhibition at 5 mM); Sinorhizobium meliloti [Tazoe 2005]
- Tetranitromethane (inactivates in a time-dependent manner, 10 mM, 70% inhibition in the absence of pyridoxal 5-phosphate and 30% in the presence of 0.15 mM pyridoxal 5-phosphate); Homo sapiens [Gao 1994b]
- thiol-specific reagent (a variety of thiol-specific reagents inactivate in a time- and concentration-dependent manner, pyridoxal phosphate or phosphate protects); Homo sapiens [Gao 1994c]
- Zn2+ (inhibits at higher concentrations, activates somewhat at low concentrations); Homo sapiens [Fonda 1995]
- Zn2+ (very potent inhibitor, 50% inhibition in the presence of MgCl2 by 0.01 mM ZnCl2); Homo sapiens [Fonda 1992]

Ki:
- 0.00348 mM for molybdate; Homo sapiens [Fonda 1995]
- 0.00638 mM for Ca2+; Homo sapiens [Fonda 1995]
- 0.22 mM for phosphate; Homo sapiens [Fonda 1995]
- 0.8 mM for phosphate (pH 7.4, 37°C); Homo sapiens [Fonda 1992]

IC50:
- 0.079 mM for [2-(4-formyl-5-hydroxy-6-methylpyridin-3-yl)ethyl]phosphonic acid (pH 7.4, 22°C); Mus musculus [Knobloch 2015]
- 0.246 mM for [(E)-2-(4-formyl-5-hydroxy-6-methylpyridin-3-yl)ethenyl]phosphonic acid (pH 7.4, 22°C); Mus musculus [Knobloch 2015]
- 1.3 mM for [2-[5-hydroxy-4-(hydroxymethyl)-6-methylpyridin-3-yl]ethyl]phosphonic acid (pH 7.4, 22°C); Mus musculus [Knobloch 2015]

KM:
- kinetic data, effect of pH on Km for 4-pyridoxic acid 5-phosphate, pyridoxal 5-phosphate, pyridoxine 5-phosphate and pyridoxamine 5-phosphate; Homo sapiens [Gao 1994b]
- kinetic mechanism, kinetic properties; Homo sapiens [Fonda 1995]
- 0.00112 mM for 4-pyridoxic acid 5'-phosphate (pH 7.4, 37°C); Homo sapiens [Gao 1994b]
- 0.00129 mM for pyridoxal 5'-phosphate (pH 7.4, 37°C); Homo sapiens [Gao 1994b]
- 0.00147 mM for pyridoxal 5'-phosphate (pH 7.4, 37°C); Homo sapiens [Fonda 1992]
- 0.00154 mM for pyridoxal 5'-phosphate (pH 7.4, 37°C, 0.188 mM Mg2+); Homo sapiens [Fonda 1995]
- 0.00166 mM for pyridoxal 5'-phosphate (pH 7.4, 37°C, 0.06 mM Co2+); Homo sapiens [Fonda 1995]
- 0.0025 mM for pyridoxal 5'-phosphate (pH 7.4, 37°C, recombinant enzyme); Homo sapiens [Jang 2003]
- 0.00255 mM for 4-pyridoxic acid 5'-phosphate (pH 7.4, 37°C); Homo sapiens [Fonda 1992]
- 0.0043 mM for pyridoxine 5'-phosphate (pH 7.4, 37°C, 0.39 mM Mg2+); Homo sapiens [Fonda 1995]
- 0.00519 mM for pyridoxine 5'-phosphate (pH 7.4, 37°C); Homo sapiens [Fonda 1992]
- 0.00812 mM for pyridoxine 5'-phosphate (pH 7.4, 37°C, 0.13 mM Co2+); Homo sapiens [Fonda 1995]
- 0.00824 mM for N-(5'-phospho-4'-pyridoxyl)phenylalanine (pH 7.4, 37°C); Homo sapiens [Gao 1994b]
- 0.0106 mM for pyridoxine 5'-phosphate (pH 7.4, 37°C); Homo sapiens [Gao 1994b]
- 0.0143 mM for N-(5'-phospho-4'-pyridoxyl)glycine (pH 7.4, 37°C); Homo sapiens [Gao 1994b]
- 0.034 mM for pyridoxamine 5'-phosphate (pH 7.4, 37°C); Homo sapiens [Fonda 1992]
- 0.039 mM for pyridoxal 5'-phosphate (pH 7.4, 22°C); Mus musculus [Knobloch 2015]
- 0.0434 mM for pyridoxine 5'-phosphate (pH 7.4, 37°C, recombinant enzyme); Homo sapiens [Jang 2003]
- 0.0547 mM for pyridoxamine 5'-phosphate (pH 7.4, 37°C); Homo sapiens [Gao 1994b]
- 0.0635 mM for N-(5'-phospho-4'-pyridoxyl)benzylamine (pH 7.4, 37°C); Homo sapiens [Gao 1994b]
- 0.0786 mM for N-(5'-phospho-4'-pyridoxyl)ethanolamine (pH 7.4, 37°C); Homo sapiens [Gao 1994b]
- 0.0806 mM for pyridoxamine 5'-phosphate (pH 7.4, 37°C, recombinant enzyme); Homo sapiens [Jang 2003]
- 0.33 mM for pyridoxal 5'-phosphate; Paenibacillus thiaminolyticus [Tirrell 2006]
- 0.33 mM for pyridoxal-5'-phosphate (5 mM CoCl2, 1 mM dithiothreitol, 50 mM Tris/maleate pH 5.0, 37°C); Paenibacillus thiaminolyticus [Tirrell 2006]
- 0.385 mM for pyridoxal-5'-phosphate (1 mM MnCl2, 50 mM Tris-HCl pH 7.0); Sinorhizobium meliloti [Tazoe 2005]
- 0.385 mM for pyridoxine-5'-phosphate (1 mM MnCl2, 50 mM Tris-HCl pH 7.0); Sinorhizobium meliloti [Tazoe 2005]

kcat:
- 0.45 s-1 for pyridoxamine 5'-phosphate (pH 7.4, 37°C, recombinant enzyme); Homo sapiens [Jang 2003]
- 1.25 s-1 for pyridoxine 5'-phosphate (pH 7.4, 37°C, recombinant enzyme); Homo sapiens [Jang 2003]
- 1.52 s-1 for pyridoxal 5'-phosphate (pH 7.4, 37°C, recombinant enzyme); Homo sapiens [Jang 2003]
- 19 s-1 for pyridoxal-5'-phosphate (5 mM CoCl2, 1 mM dithiothreitol, 50 mM Tris/maleate pH 5.0, 37°C); Paenibacillus thiaminolyticus [Tirrell 2006]
- 19.4 s-1 for pyridoxal 5'-phosphate; Paenibacillus thiaminolyticus [Tirrell 2006]
- 2 s-1 for pyridoxal 5'-phosphate (pH 7.4, 22°C); Mus musculus [Knobloch 2015]

kcat/KM:
- 50 mM-1 s-1 for pyridoxal 5'-phosphate (pH 7.4, 22°C); Mus musculus [Knobloch 2015]

Specific activity:
- 21.3 units, Tat-protein transduction (200 microg/kg), long-term potentiation induced by high frequency stimulation (2000 total stimuli, delivered in two five 1 s long tetanic (400 Hz) stimulus trains, 2 min apart), pH 7.4 in 40 mM triethanolamineamine-HCl, measuring the rate of production of pyridoxal from pyridoxal-5'-phosphate, absorbance at 390 nm (3 min); Rattus norvegicus [Kim 2009]
- 22.3 units, control animals (saline-treated and without high-frequency stimulation), long-term potentiation induced by high frequency stimulation (2000 total stimuli, delivered in two five 1 s long tetanic (400 Hz) stimulus trains, 2 min apart), pH 7.4 in 40 mM triethanolamineamine-HCl, measuring the rate of production of pyridoxal from pyridoxal-5'-phosphate, absorbance at 390 nm (3 min); Rattus norvegicus [Kim 2009]
- 26.1 units, control animals (saline-treated and without high-frequency stimulation), long-term potentiation induced by high frequency stimulation (1600 total stimuli, delivered in two five 1 s long tetanic (400 Hz) stimulus trains, 2 min apart), pH 7.4 in 40 mM triethanolamineamine-HCl, measuring the rate of production of pyridoxal from pyridoxal-5'-phosphate, absorbance at 390 nm (3 min); Rattus norvegicus [Kim 2009]
- 27.8 units, Tat-protein transduction (200 microg/kg), long-term potentiation induced by high frequency stimulation (1600 total stimuli, delivered in two five 1 s long tetanic (400 Hz) stimulus trains, 2 min apart), pH 7.4 in 40 mM triethanolamineamine-HCl, measuring the rate of production of pyridoxal from pyridoxal-5'-phosphate, absorbance at 390 nm (3 min); Rattus norvegicus [Kim 2009]
- 29.1 units, Tat-protein transduction (200 microg/kg), long-term potentiation induced by high frequency stimulation (1200 total stimuli, delivered in two five 1 s long tetanic (400 Hz) stimulus trains, 2 min apart), pH 7.4 in 40 mM triethanolamineamine-HCl, measuring the rate of production of pyridoxal from pyridoxal-5'-phosphate, absorbance at 390 nm (3 min); Rattus norvegicus [Kim 2009]
- 29.4 units, control animals (saline-treated and without high-frequency stimulation), long-term potentiation induced by high frequency stimulation (1200 total stimuli, delivered in two five 1 s long tetanic (400 Hz) stimulus trains, 2 min apart), pH 7.4 in 40 mM triethanolamineamine-HCl, measuring the rate of production of pyridoxal from pyridoxal-5'-phosphate, absorbance at 390 nm (3 min); Rattus norvegicus [Kim 2009]
- 32.1 units, control animals (saline-treated and without high-frequency stimulation), long-term potentiation induced by high frequency stimulation (800 total stimuli, delivered in two five 1 s long tetanic (400 Hz) stimulus trains, 2 min apart), pH 7.4 in 40 mM triethanolamineamine-HCl, measuring the rate of production of pyridoxal from pyridoxal-5'-phosphate, absorbance at 390 nm (3 min); Rattus norvegicus [Kim 2009]
- 33.7 units, Tat-protein transduction (200 microg/kg), long-term potentiation induced by high frequency stimulation (800 total stimuli, delivered in two five 1 s long tetanic (400 Hz) stimulus trains, 2 min apart), pH 7.4 in 40 mM triethanolamineamine-HCl, measuring the rate of production of pyridoxal from pyridoxal-5'-phosphate, absorbance at 390 nm (3 min); Rattus norvegicus [Kim 2009]
- 42.1 units, control animals (saline-treated and without high-frequency stimulation), no long-term potentiation induced, pH 7.4 in 40 mM triethanolamineamine-HCl, measuring the rate of production of pyridoxal from pyridoxal-5'-phosphate, absorbance at 390 nm (3 min); Rattus norvegicus [Kim 2009]
- 43.2 units, Tat-protein transduction (200 microg/kg), no long-term potentiation induced, pH 7.4 in 40 mM triethanolamineamine-HCl, measuring the rate of production of pyridoxal from pyridoxal-5'-phosphate, absorbance at 390 nm (3 min); Rattus norvegicus [Kim 2009]
- 59.8 units, Tat Tat-PLPP/CIN transductions (20 microg/kg), long-term potentiation induced by high frequency stimulation (1600 total stimuli, delivered in two five 1 s long tetanic (400 Hz) stimulus trains, 2 min apart), pH 7.4 in 40 mM triethanolamineamine-HCl, measuring the rate of production of pyridoxal from pyridoxal-5'-phosphate, absorbance at 390 nm (3 min); Rattus norvegicus [Kim 2009]
- 60.4 units, Tat-PLPP/CIN transductions (20 microg/kg), long-term potentiation induced by high frequency stimulation (800 total stimuli, delivered in two five 1 s long tetanic (400 Hz) stimulus trains, 2 min apart), pH 7.4 in 40 mM triethanolamineamine-HCl, measuring the rate of production of pyridoxal from pyridoxal-5'-phosphate, absorbance at 390 nm (3 min); Rattus norvegicus [Kim 2009]
- 62.3 units, Tat-PLPP/CIN transductions (20 microg/kg), long-term potentiation induced by high frequency stimulation (2000 total stimuli, delivered in two five 1 s long tetanic (400 Hz) stimulus trains, 2 min apart), pH 7.4 in 40 mM triethanolamineamine-HCl, measuring the rate of production of pyridoxal from pyridoxal-5'-phosphate, absorbance at 390 nm (3 min); Rattus norvegicus [Kim 2009]
- 62.3 units, Tat-PLPP/CIN transductions (20 microg/kg), no long-term potentiation induced, pH 7.4 in 40 mM triethanolamineamine-HCl, measuring the rate of production of pyridoxal from pyridoxal-5'-phosphate, absorbance at 390 nm (3 min); Rattus norvegicus [Kim 2009]
- 68.9 units, Tat-PLPP/CIN transductions (20 microg/kg), long-term potentiation induced by high frequency stimulation (1200 total stimuli, delivered in two five 1 s long tetanic (400 Hz) stimulus trains, 2 min apart), pH 7.4 in 40 mM triethanolamineamine-HCl, measuring the rate of production of pyridoxal from pyridoxal-5'-phosphate, absorbance at 390 nm (3 min); Rattus norvegicus [Kim 2009]
- 71.0 units, Tat-PLPP/CIN transductions (200 microg/kg), no long-term potentiation induced, pH 7.4 in 40 mM triethanolamineamine-HCl, measuring the rate of production of pyridoxal from pyridoxal-5'-phosphate, absorbance at 390 nm (3 min); Rattus norvegicus [Kim 2009]
- 74.2 units, Tat-PLPP/CIN transductions (200 microg/kg), long-term potentiation induced by high frequency stimulation (1200 total stimuli, delivered in two five 1 s long tetanic (400 Hz) stimulus trains, 2 min apart), pH 7.4 in 40 mM triethanolamineamine-HCl, measuring the rate of production of pyridoxal from pyridoxal-5'-phosphate, absorbance at 390 nm (3 min); Rattus norvegicus [Kim 2009]
- 80.6 units, Tat-PLPP/CIN transductions (200 microg/kg), long-term potentiation induced by high frequency stimulation (800 total stimuli, delivered in two five 1 s long tetanic (400 Hz) stimulus trains, 2 min apart), pH 7.4 in 40 mM triethanolamineamine-HCl, measuring the rate of production of pyridoxal from pyridoxal-5'-phosphate, absorbance at 390 nm (3 min); Rattus norvegicus [Kim 2009]
- 82.3 units, Tat Tat-PLPP/CIN transductions (200 microg/kg), long-term potentiation induced by high frequency stimulation (1600 total stimuli, delivered in two five 1 s long tetanic (400 Hz) stimulus trains, 2 min apart), pH 7.4 in 40 mM triethanolamineamine-HCl, measuring the rate of production of pyridoxal from pyridoxal-5'-phosphate, absorbance at 390 nm (3 min); Rattus norvegicus [Kim 2009]
- 85.4 units, Tat-PLPP/CIN transductions (200 microg/kg), long-term potentiation induced by high frequency stimulation (2000 total stimuli, delivered in two five 1 s long tetanic (400 Hz) stimulus trains, 2 min apart), pH 7.4 in 40 mM triethanolamineamine-HCl, measuring the rate of production of pyridoxal from pyridoxal-5'-phosphate, absorbance at 390 nm (3 min); Rattus norvegicus [Kim 2009]
- Sinorhizobium meliloti IFO 14782/pVKPtacpdxP shows PNP phosphatase activity 3.5times higher than that of the parent strain, when 2 mM pyridoxine 5'-phosphate is used as substrate. When pyridoxamine 5'-phosphate is used as substrate, the phosphatase activity of Sinorhizobium meliloti IFO 14782/pVKPtacpdxP is as low as that of the parent; Sinorhizobium meliloti [Nagahashi 2008]
- approx. 42 units, control animals (saline-treated and without high-frequency stimulation), pH 7.4 in 40 mM triethanolamineamine-HCl, measuring the rate of production of pyridoxal from pyridoxal-5'-phosphate, absorbance reduction at 390 nm (3 min); Rattus norvegicus [Kim 2008]
- approx. 48 units, PNPP/CIN, pH 7.4 in 40 mM triethanolamineamine-HCl, measuring the rate of production of pyridoxal from pyridoxal-5'-phosphate, absorbance reduction at 390 nm (3 min); Rattus norvegicus [Kim 2008]

References:
[Gao 1994a] Gao, G.J.; Fonda, M.L. Evidence for a phosphoenzyme intermediate formed during catalysis by pyridoxal phosphatase from human erythrocytes (1994), Arch. Biochem. Biophys., 313, 166-172.
[Fonda 1995] Fonda, M.L.; Zhang, Y.N. Kinetic mechanism and divalent metal activation of human erythrocyte pyridoxal phosphatase (1995), Arch. Biochem. Biophys., 320, 345-352.
[Turner 1961] Turner, J.M.; Happold, F.C. Pyridoxamine oxidase and pyridoxal phosphate phosphatase activities in Escherichia coli (1961), Biochem. J., 78, 364-372.
[Smith 1981] Smith, G.P.; Peters, T.J. Subcellular localization and properties of pyridoxal phosphate phosphatases of human polymorphonuclear leukocytes and their relationship to acid and alkaline phosphatase (1981), Biochim. Biophys. Acta, 661, 287-294.
[Fonda 1992] Fonda, M.L. Purification and characterization of vitamin B6-phosphate phosphatase from human erythrocytes (1992), J. Biol. Chem., 267, 15978-15983.
[Gao 1994b] Gao, G.J.; Fonda, M.L. Kinetic analysis and chemical modification of vitamin B6 phosphatase from human erythrocytes (1994), J. Biol. Chem., 269, 7163-7168.
[Gao 1994c] Gao, G.J.; Fonda, M.L. Identification of an essential cysteine residue in pyridoxal phosphatase from human erythrocytes (1994), J. Biol. Chem., 269, 8234-8239.
[Jang 2003] Jang, Y.M.; Kim, D.W.; Kang, T.C.; Won, M.H.; Baek, N.I.; Moon, B.J.; Choi, S.Y.; Kwon, O.S. Human pyridoxal phosphatase. Molecular cloning, functional expression, and tissue distribution (2003), J. Biol. Chem., 278, 50040-50046.
[Saraswathi 1963] Saraswathi, S.; Bachhawat, B.K. Phosphatases from human brain. I. Purification and properties of pyridoxal phosphate phosphatase (1963), J. Neurochem., 10, 127-133.
[Meisler 1980] Meisler, N.T.; Thanassi, J.W. Pyridoxine kinase, pyridoxine phosphate phosphatase and pyridoxine phosphate oxidase activities in control and B-6-deficient rat liver and brain (1980), J. Nutr., 110, 1965-1975.
[Tirrell 2006] Tirrell, I.M.; Wall, J.L.; Daley, C.J.; Denial, S.J.; Tennis, F.G.; Galens, K.G.; O'Handley, S.F. YZGD from Paenibacillus thiaminolyticus, a pyridoxal phosphatase of the HAD (haloacid dehalogenase) superfamily and a versatile member of the Nudix (nucleoside diphosphate x) hydrolase superfamily (2006), Biochem. J., 394, 665-674.
[Tazoe 2005] Tazoe, M.; Ichikawa, K.; Hoshino, T. Purification and characterization of pyridoxine 5'-phosphate phosphatase from Sinorhizobium meliloti (2005), Biosci. Biotechnol. Biochem., 69, 2277-2284.
[Boe 2004] Boe, A.S.; Bredholt, G.; Knappskog, P.M.; Storstein, A.; Vedeler, C.A.; Husebye, E.S. Pyridoxal phosphatase is a novel cancer autoantigen in the central nervous system (2004), Br. J. Cancer, 91, 1508-1514.
[Kim 2005] Kim, D.W.; Eum, W.S.; Choi, H.S.; Kim, S.Y.; An, J.J.; Lee, S.H.; Sohn, E.J.; Hwang, S.I.; Kwon, O.S.; Kang, T.C.; Won, M.H.; Cho, S.W.; Lee, K.S.; Park, J.; Choi, S.Y. Human brain pyridoxal-5'-phosphate phosphatase: production and characterization of monoclonal antibodies (2005), J. Biochem. Mol. Biol., 38, 703-708.
[Nagahashi 2008] Nagahashi, Y.; Tazoe, M.; Hoshino, T. Cloning of the pyridoxine 5-phosphate phosphatase gene (pdxP) and vitamin B(6) production in pdxP recombinant Sinorhizobium meliloti (2008), Biosci. Biotechnol. Biochem., 72, 421-427.
[Hwang 2007] Hwang, I.K.; Yoo, K.Y.; Kim, d.o.H.; Lee, B.H.; Kwon, Y.G.; Won, M.H. Time course of changes in pyridoxal 5-phosphate (vitamin B6 active form) and its neuroprotection in experimental ischemic damage (2007), Exp. Neurol., 206, 114-125.
[Afjehi-Sadat 2007] Afjehi-Sadat, L.; Yang, J.W.; Pollak, A.; Kim, D.W.; Choi, S.Y.; Lubec, G. Structural and functional analysis of hypothetical proteins in mouse hippocampus from two-dimensional gel electrophoresis (2007), J. Proteome Res., 6, 711-723.
[Lee 2008] Lee, Y.P.; Kim, D.W.; Lee, M.J.; Jeong, M.S.; Kim, S.Y.; Lee, S.H.; Jang, S.H.; Park, J.; Kang, T.C.; Won, M.H.; Cho, S.W.; Kwon, O.S.; Eum, W.S.; Choi, S.Y. Human brain pyridoxal-5-phosphate phosphatase (PLPP):protein transduction of PEP-1-PLPP into PC12 cells (2008), BMB Rep., 41, 408-413.
[Kim 2008] Kim, J.E.; Kim, D.W.; Kwak, S.E.; Kwon, O.S.; Choi, S.Y.; Kang, T.C. Potential role of pyridoxal-5-phosphate phosphatase/chronopin in epilepsy (2008), Exp. Neurol., 211, 128-140.
[Kim 2009] Kim, J.E.; Kim, D.W.; Kwak, S.E.; Ryu, H.J.; Yeo, S.I.; Kwon, O.S.; Choi, S.Y.; Kang, T.C. Pyridoxal-5-phosphate phosphatase/chronophin inhibits long-term potentiation induction in the rat dentate gyrus (2009), Hippocampus, 19, 1078-1089.
[Kim 2010] Kim, J.E.; Ryu, H.J.; Kim, M.J.; Kim, D.W.; Kwon, O.S.; Choi, S.Y.; Kang, T.C. Pyridoxal-5'-phosphate phosphatase/chronophin induces astroglial apoptosis via actin-depolymerizing factor/cofilin system in the rat brain following status epilepticus (2010), Glia, 58, 1937-1948.
[Knobloch 2015] Knobloch, G.; Jabari, N.; Stadlbauer, S.; Schindelin, H.; Koehn, M.; Gohla, A. Synthesis of hydrolysis-resistant pyridoxal 5-phosphate analogs and their biochemical and X-ray crystallographic characterization with the pyridoxal phosphatase chronophin (2015), Bioorg. Med. Chem., 23, 2819-2827 .
[Li 2019] Li, H.; Wang, Y.; Yang, H.; Liu, L.; Wang, J.; Zheng, N. Lactoferrin induces the synthesis of vitamin B6 and protects HUVEC functions by activating PDXP and the PI3K/AKT/ERK1/2 pathway (2019), Int. J. Mol. Sci., 20, 587 .
[Kim 2016] Kim, J.E.; Kim, Y.J.; Lee, D.S.; Kim, J.Y.; Ko, A.R.; Hyun, H.W.; Kim, M.J.; Kang, T.C. PLPP/CIN regulates bidirectional synaptic plasticity via GluN2A interaction with postsynaptic proteins (2016), Sci. Rep., 6, 26576 .